MNXR181727: aldehyde dehydrogenase [NAD(P)+]

Reaction: docosanal + NADP(+) + H2O = Docosa-2,4,6,8,10-pentaenoic acid + NADPH
Not balanced or not checked.
EC numbers: 1.2.1.5 (aldehyde dehydrogenase [NAD(P)(+)])

The same reaction in each source database:
- ModelSEED rxn36410 (aldehyde dehydrogenase [NAD(P)+]; ALDEHYDE-DEHYDROGENASE-NADORNOP+-RXN.c.metaexp.CPD-10282_CPD-7879_NADP_NADPH; ALDH; aldehyde:NAD(P)+ oxidoreductase): H2O + NADP + docosanal = NADPH + 12 H+ + (2E,4E,6E,8E,10E)-docosapentaenoic acid
